# Brachydactyly
KEGG disease H00482
Category: Congenital malformation

Brachydactyly (BD) comprises hereditary limb malformations characterized by apparent shortening of digits. Bone dysostosis is seen in middle phalanges in type A; distal phalanges in type B; distal phalanx of the thumb in type D; metacarpals in type E. Type C is characterized by shortening of multiple phalanges and hyperphalangy. BD is caused by improper development of the bones.

Genes
* (BDA1) IHH (Indian hedgehog signaling molecule)
* (BDA1C, BDA2, BDC) GDF5 (growth differentiation factor 5)
* (BDA1D, BDA2) BMPR1B (bone morphogenetic protein receptor type 1B)
* (BDA2) BMP2 (bone morphogenetic protein 2)
* (BDB1) ROR2 (receptor tyrosine kinase like orphan receptor 2)
* (BDB2) NOG (noggin)
* (BDD, BDE1) HOXD13 (homeobox D13)
* (BDE2) PTHLH (parathyroid hormone like hormone)
* (HTNB) PDE3A (phosphodiesterase 3A)

Pathways
* TGF-beta signaling pathway (hsa04350)
* Hedgehog signaling pathway (hsa04340)

Networks
* HH signaling (nt06501)
* WNT signaling (nt06505)
* TGFB signaling (nt06507)

Subgroups
* Brachydactyly type A (BDA)
* Brachydactyly type B (BDB)
* Brachydactyly type C (BDC)
* Brachydactyly type D (BDD)
* Brachydactyly type E (BDE)
* Hypertension and brachydactyly syndrome (HTNB)

Classification
* Human diseases in ICD-11 classification > 20 Developmental anomalies > Structural developmental anomalies primarily affecting one body system > Structural developmental anomalies of the skeleton > LB75  Brachydactyly
* Pathway-based classification of diseases > Signal transduction > nt06505  WNT signaling
* Pathway-based classification of diseases > Signal transduction > nt06501  HH signaling
* Pathway-based classification of diseases > Signal transduction > nt06507  TGFB signaling

Cross-references
* ICD-11: LB75
* MeSH: D059327
* OMIM: 112500 615072 616849 112600 113000 611377 113100 113200 113300 613382 112410

References
* Mundlos S. The brachydactylies: a molecular disease family. Clin Genet 76:123-36 (2009) doi:10.1111/j.1399-0004.2009.01238.x
* Temtamy SA and Aglan MS. Brachydactyly. Orphanet J Rare Dis 3:15 (2008) doi:10.1186/1750-1172-3-15
* Gao B et al. Mutations in IHH, encoding Indian hedgehog, cause brachydactyly type A-1. Nat Genet 28:386-8 (2001) PMID:11455389 [IHH]
* Byrnes AM et al. Mutations in GDF5 presenting as semidominant brachydactyly A1. Hum Mutat 31:1155-62 (2010) PMID:20683927 [GDF5, BDA1C]
* Seemann P et al. Activating and deactivating mutations in the receptor interaction site of GDF5 cause symphalangism or brachydactyly type A2. J Clin Invest 115:2373-81 (2005) PMID:16127465 [GDF5, BDA2]
* Polinkovsky A et al. Mutations in CDMP1 cause autosomal dominant brachydactyly type C. Nat Genet 17:18-9 (1997) PMID:9288091 [GDF5, BDC]
* Racacho L et al. Two novel disease-causing variants in BMPR1B are associated with brachydactyly type A1. Eur J Hum Genet 23:1640-5 (2015) PMID:25758993 [BMPR1B, BDA1D]
* Lehmann K et al. Mutations in bone morphogenetic protein receptor 1B cause brachydactyly type A2. Proc Natl Acad Sci U S A 100:12277-82 (2003) PMID:14523231 [BMPR1B, BDA2]
* Dathe K et al. Duplications involving a conserved regulatory element downstream of BMP2 are associated with brachydactyly type A2. Am J Hum Genet 84:483-92 (2009) PMID:19327734 [BMP2]
* Oldridge M et al. Dominant mutations in ROR2, encoding an orphan receptor tyrosine kinase, cause brachydactyly type B. Nat Genet 24:275-8 (2000) PMID:10700182 [ROR2]
* Lehmann K et al. A new subtype of brachydactyly type B caused by point mutations in the bone morphogenetic protein antagonist NOGGIN. Am J Hum Genet 81:388-96 (2007) PMID:17668388 [NOG]
* Johnson D et al. Missense mutations in the homeodomain of HOXD13 are associated with brachydactyly types D and E. Am J Hum Genet 72:984-97 (2003) PMID:12649808 [HOXD13]
* Klopocki E et al. Deletion and point mutations of PTHLH cause brachydactyly type E. Am J Hum Genet 86:434-9 (2010) PMID:20170896 [PTHLH]
* Maass PG et al. PDE3A mutations cause autosomal dominant hypertension with brachydactyly. Nat Genet 47:647-53 (2015) PMID:25961942 [PDE3A]
